Transcription factor: TSC22D3 (TSC22 domain family member 3)
Species: Homo sapiens
Database: OmniPath curated transcription factor targets

Targets, with the resources that list them (5):
- CCND1 (cyclin D1): TRRUST; PMID 19814803
- CDKN1A (cyclin dependent kinase inhibitor 1A): TRRUST; PMID 19814803
- FOXO1 (forkhead box O1): TRRUST; PMID 20018851
- FOXO3 (forkhead box O3): TRRUST; PMID 20018851
- FOXO4 (forkhead box O4): TRRUST; PMID 20018851
